ITGA3: innate immunity interactions
Curated in InnateDB. Organism: Homo sapiens.

- CSPG4 interacts with ITGA3 (physical association). coimmunoprecipitation, epithelial cell, melanoma cell line, PMID 15181153
- CTNNB1 interacts with ITGA3 (physical association; ITGA3 dna). chromatin immunoprecipitation assay, epithelial cell, large cell lung cancer cell line, PMID 26515729
- ITGA3 interacts with FHL2 (physical association). coimmunoprecipitation, PMID 10906324; two hybrid, PMID 10906324; anti tag coimmunoprecipitation, epithelial cell, embryonic kidney cell line, PMID 10906324; affinity chromatography technology, PMID 10906324
- ITGA3 interacts with LGALS8 (physical association). pull down, eye, PMID 18849583; pull down, T cell, T-lymphocyte cell line, PMID 16368432; affinity chromatography technology, PMID 10852818
- ITGB1 interacts with ITGA3 (physical association). coimmunoprecipitation, epithelial cell, melanoma cell line, PMID 15181153; affinity chromatography technology, PMID 16878156
- RECQL interacts with ITGA3 (physical association; ITGA3 dna). chromatin immunoprecipitation assay, epithelial cell, breast adenocarcinoma cell line, PMID 24932474